Reaction: 3(S)-Hydroxy-4(R),8-Dimethyl-Nonanoyl Coenzyme A (MNXM744497) = 4(R),8-dimethyl-trans-2-nonenoyl-CoA (MNXM744499) + H2O (WATER)
Mass and charge balanced.

The same reaction in each source database:
- BiGG: 3(S)-Hydroxy-4(R),8-Dimethyl-Nonanoyl Coenzyme A = H2O H2O + 4(R),8-Dimethyl-Trans-2-Nonenoyl Coenzyme A

Names: Enoyl Coenzyme A Hydratase

Source identifiers: BiGG RE3192M
MetaNetX MNXR162505
